Pathway figure: Proteomic analysis uncovers common effects of IFNG and IL-27 on the HLA class I antigen presentation machinery in human cancer cells
Paper: Proteomic analysis uncovers common effects of IFN-γ and IL-27 on the HLA class I antigen presentation machinery in human cancer cells. Andrea Petretto, et al. Oncotarget. 2016 Nov 8;7(45):72518-72536. PMC5341926, F3
Possible Homo sapiens genes, matched automatically to the figure's text: OAS3, SP100, POMP, JUN, APC, MTRR, AADAT, ATR, GAMT, DHFR, TYMS

Caption: The network was obtained from proteins showing significant (t-test) variations between IL-27 treatment and control. The network was built through the merge between a first network obtained according to ClueGO setup and a second one built by GENEMANIA app. Each big node represents a Gene Ontology Biological Process term or a Reactome pathway, while the small node represents query proteins used for the analysis from which previous terms are obtained. The node size represents the P value obtained from two-side hypergeometric test corrected by the Bonferroni step-down method. The protein expression is represented by the color scheme in which red and blue indicate high and low expression of proteins. The same colors are used for the node terms in which the pie represents the percentage of protein up or down regulated.
